Pathway figure: Influence of Nitric Oxide generated through microwave plasma on L6 skeletal muscle cell myogenesis via oxidative signaling pathways.
Paper: Influence of Nitric Oxide generated through microwave plasma on L6 skeletal muscle cell myogenesis via oxidative signaling pathways. Naresh Kumar, et al. Sci Rep. 2017;7:542. PMC5427886, Figure 7
Text mining of the figure suggests these Homo sapiens genes: PRKAA1, PRKAG2, PRKAA2, PRKAB1, MAPK3, MYOD1, MAPK1, PRKAG3, PRKAG1, PRKAB2

Caption: Nitric Oxide generated through microwave plasma penetrates inside the cell through the cell membrane that activates the myogenic specific gene as well as protein via a oxidative related signaling pathway, which leads to cell proliferation and differentiation in L6 skeletal muscle cells.
